Schematic diagram of androgen biosynthesis
The Transcriptomics of de novo Androgen Biosynthesis in Prostate Cancer Cells Following Androgen Reduction. Jinrong Cheng, et al. Cancer Biol Ther. ;9(12):1033-1042. PMC2939298, F1

Schematic diagram of androgen biosynthesis. The left side is the Δ5 pathway, the middle is the Δ4 pathway, and the right side is the backdoor pathway.

Candidate Homo sapiens genes, from OCR of the figure and alias matching: CYP11A1, HSD3B2, SRD5A1, AKR1C2, CYP17A1, AKR1C3, HSD17B3, RDH5
